Antagonizing Effects of Aspartic Acid against Ultraviolet A-Induced Downregulation of the Stemness of Human Adipose Tissue-Derived Mesenchymal Stem Cells
Antagonizing Effects of Aspartic Acid against Ultraviolet A-Induced Downregulation of the Stemness of Human Adipose Tissue-Derived Mesenchymal Stem Cells. Kwangseon Jung, et al. PLoS One. 2015;10(4):e0124417. PMC4409053, Fig 7

UVA irradiation induces production of PGE2 and its downstream molecule, cAMP through activation of AP-1 and NF-κB. cAMP molecule sequentially reduces expression of HIF-1α gene through CREB activation, consequently downregulating expression of stemness genes such as NANOG, SOX2, and OCT4. In the UVA irradiation-induced signaling pathway, aspartic acid attenuates UVA-induced effects on expression of stemness genes by inhibiting AP-1, which is upstream of PGE2 production. AA: aspartic acid
